Induction of pyroptosis via ER stress and the effects of SIRT1 on this process
Inhibition of the SIRT1 signaling pathway exacerbates endoplasmic reticulum stress induced by renal ischemia/reperfusion injury in type 1 diabetic rats. Jianjian Zhang, et al. Mol Med Rep. 2020 Feb;21(2):695-704. PMC6947889, F7

Schematic diagram of the induction of pyroptosis via ER stress and the effects of SIRT1 on this process. DM induces hyperglycemia and initiates cellular oxidative stress and an inflammatory response. Collectively, these processes result in ER stress via the PERK/eIF2α/ATF4/CHOP pathways. Furthermore, DM downregulated the expression of SIRT1, a protein that normally protects the ER from stress. ER, endoplasmic reticulum; SIRT1, sirtuin 1; DM, diabetes mellitus; I/R, ischemia/reperfusion; p, phosphorylated; eIF2α, eukaryotic translation initiation factor 2 subunit α; ATF4, activating transcription factor 4; CHOP, C/EBP homologous protein; ROS, reactive oxygen species.

Automatic matches of the figure's words to Homo sapiens gene names (unchecked): SIRT1, EIF2A, ATF4
